androstan-3-ol
Homo sapiens, Comparative Toxicogenomics Database, MeSH C000658

Androstan-3-ol results in decreased activity of protein:
- NR1I3 (PMID 27551952)

Androstan-3-ol results in increased activity of protein alternative form:
- NR1I3 (PMID 21778469)

Interactions in context:
- androstan-3-ol inhibits the reaction [1,4-bis(2-(3,5-dichloropyridyloxy))benzene promotes the reaction [NCOA6 protein binds to CYP2B6 gene]] (PMID 15764585)
- androstan-3-ol inhibits the reaction [NCOA6 protein binds to and results in increased activity of NR1I3 protein] (PMID 15764585)
- 6-(4-chlorophenyl)imidazo(2,1-b)(1,3)thiazole-5-carbaldehyde O-(3,4-dichlorobenzyl)oxime inhibits the reaction [androstan-3-ol binds to and results in decreased activity of NR1I3 protein alternative form] (PMID 21778469)
- androstan-3-ol binds to and results in decreased activity of NR1I3 protein alternative form (PMID 21778469)
- androstan-3-ol inhibits the reaction [Clotrimazole binds to NR1I3 protein] (PMID 23015691)
